SynGO synapse annotation of CHRNE
Organism: Homo sapiens
Type: Gene Ontology causal activity model
Rationale: Fig.1: congenital myasthenic syndrome patient shows abnormal channel kinetics of motor endplate synapses. (The abnormal kinetic are traced back to a eT264P mutation in the epsylon subunit of the muscle type nAChR (Fig.3)) Fig.4: this effect on ch channel kinetics was confirmed recordings on heterologous expression of WT and eT264P mutant receptors in HEK cells.. Experimental description: Data is on human motor end plates (EP) of congenital myasthenic syndrome patient.

Annotated activities:
1. transmitter-gated monoatomic ion channel activity involved in regulation of postsynaptic membrane potential, enabled by CHRNE [PMID 7531341]
   occurs in: neuromuscular junction [PMID 7531341]

Gene products: CHRNE